Signaling Pathways Related to Oxidative Stress in Diabetic Cardiomyopathy
Signaling Pathways Related to Oxidative Stress in Diabetic Cardiomyopathy. Meng-ling Peng, et al. Front Endocrinol (Lausanne). 2022;13:907757. PMC9240190, F4

NF-κB signaling pathway, the NLRP3 inflammasome, the TLR-MyD88 signaling pathway, and the Nrf2 signaling pathway. NF-κB signaling pathway: In DCM, AGEs bind to RAGE, which causes the activation of RelA (p65) or RelC-containing complexes. The phosphorylation of IKKβ causes phosphorylation of IκBα and its degradation, leading to the release of NF-κB dimers. Phosphorylated NF-κB dimers bind to NF-κB DNA response elements and induce the transcription of target genes. NLRP3 inflammasome: The NLRP3 inflammasome complex is composed of NLRP3, ASC, and pro-caspase-1. ROS and activated NF-κB can activate the NLRP3 inflammasome. The activated inflammasome prompts ASC to cleave pro-caspase-1 to active caspase-1, which induces the maturation of IL-1β and IL-18, thereby inducing an inflammatory response. TLR4-MyD88 signaling pathway: AGE production is induced by OS and high glucose concentrations, and AGEs bind to MD2, leading to the formation of a TLR4/MD2 complex, which activates MyD88. In turn, MyD88 activates IRAKs and TRAF6, which activates TAK1 and the transcription factors MAPK and NF-κB. This transcription factor induces proinflammatory cytokine gene expression. Nrf2 signaling pathway: Nrf2 binds to its inhibitory protein Kelch-like ECH-associated protein-1 (Keap1) to form a stable complex. When it is activated by OS, Nrf2 is released and phosphorylated, and activated Nrf2 is translocated to the nucleus where it binds to antioxidant-responsive elements (AREs), initiating the transcription of antioxidant genes, including heme oxygenase-1(HO-1), NAD(P)H dehydrogenase, SOD, and catalase. NF-κB, nuclear factor-κB; IKKβ, IkB kinase β; NLRP3, NOD-like receptor thermal protein domain-associated protein 3; ASC, apoptosis-associated speck-like protein containing a CARD; pro-caspase-1, pro-cysteinyl aspartate specific proteinase-1; MD2, myeloid differentiation-2; MyD88, myeloid differentiation primary response protein 88; IRAK, IL-1 receptor-associated kinase; TRAF6, TNF receptor-associated factor 6; TAK1, transforming growth factor-activated kinase 1; MAPK, mitogen-activated protein kinase; Nrf2, nuclear factor erythroid 2-related factor 2; Keap-1, Kelch-like ECH-associated protein-1; AREs, antioxidant-responsive elements; HO-1, heme oxygenase-1.

Possible Homo sapiens genes, matched automatically to the figure's text: NLRP3, TLR4, MYD88, TRAF6, KEAP1, MAF
Possible Mus musculus genes, matched automatically to the figure's text: Nlrp3, Myd88, Traf6, Keap1, Maf, 106821731
